Pigm, phosphatidylinositol glycan anchor biosynthesis, class M (Rattus norvegicus)

Lipid-related gene in the LIPID MAPS Proteome Database (LMP012739). Gene ID 79112. UniProt Q9EQY6.

Synonyms: GPI-MT-I;
Map Location: 13q24
EC Number: 2.4.1.-
Summary: mannosyltransferase that catalyzes the transfer of the first mannose to glycosylphosphatidylinositol in GPI anchor biosynthesis; activity may be localized to the lumenal side of the endoplasmic reticulum membrane [RGD, Feb 2006]
Function: Mannosyltransferase involved in glycosylphosphatidylinositol-anchor biosynthesis. Transfers the first alpha-1,4-mannose to GlcN-acyl-PI during GPI precursor assembly (By similarity)
Pathway: Glycolipid biosynthesis; glycosylphosphatidylinositol- anchor biosynthesis.
Similarity: Belongs to the PIGM family
Subcellular Location: Endoplasmic reticulum membrane {ECO:0000250}; Multi-pass membrane protein .
KEGG pathways: Glycosylphosphatidylinositol(GPI)-anchor biosynthesis; GPI-anchor biosynthesis, core oligosaccharide; Metabolic pathways
Reactome pathways: Metabolism of proteins; Post-translational modification: synthesis of GPI-anchored proteins; Post-translational protein modification; Synthesis of glycosylphosphatidylinositol (GPI)
GO function: mannosyltransferase activity (IDA)
GO process: GPI anchor biosynthetic process (IDA); mannosylation (IDA)
GO component: endoplasmic reticulum membrane (IEA); integral component of membrane (IEA)
Domains: Mannosyltransferase, DXD